# MYOD1/SWI/SNF complex
Type: complex
Organism: Homo sapiens
Identifier: SIGNOR-C93
Members: MYOD1, PBX1, SWI/SNF complex

Targets:
1. MYOD1/SWI/SNF complex (complex) increases the expression of ACTA1 by transcriptional regulation (indirect). PMID 15870273
2. MYOD1/SWI/SNF complex (complex) increases the expression of ACTL6B by transcriptional regulation (indirect). PMID 15870273
3. MYOD1/SWI/SNF complex (complex) increases the expression of ATP2A1 by transcriptional regulation (indirect). PMID 15870273
4. MYOD1/SWI/SNF complex (complex) increases the expression of BIN1 by transcriptional regulation (indirect). PMID 15870273
5. MYOD1/SWI/SNF complex (complex) increases the expression of DYSF by transcriptional regulation (indirect). PMID 15870273
6. MYOD1/SWI/SNF complex (complex) increases the expression of ENO3 by transcriptional regulation (indirect). PMID 15870273
7. MYOD1/SWI/SNF complex (complex) increases the expression of Enolase (protein family) by transcriptional regulation (indirect). PMID 15870273
8. MYOD1/SWI/SNF complex (complex) increases the expression of GYS1 by transcriptional regulation (indirect). PMID 15870273
9. MYOD1/SWI/SNF complex (complex) increases the expression of IGFBP5 by transcriptional regulation (indirect). PMID 15870273
10. MYOD1/SWI/SNF complex (complex) increases the expression of MYH3 by transcriptional regulation (indirect). PMID 15870273
11. MYOD1/SWI/SNF complex (complex) increases the expression of MYL4 by transcriptional regulation (indirect). PMID 15870273
12. MYOD1/SWI/SNF complex (complex) increases the expression of MYLPF by transcriptional regulation (indirect). PMID 15870273
13. MYOD1/SWI/SNF complex (complex) increases the expression of MYOG by transcriptional regulation (indirect). PMID 17194702
14. MYOD1/SWI/SNF complex (complex) increases the expression of TNNC2 by transcriptional regulation (indirect). PMID 15870273
15. MYOD1/SWI/SNF complex (complex) increases the expression of TNNI2 by transcriptional regulation (indirect). PMID 15870273
16. MYOD1/SWI/SNF complex (complex) increases the expression of TNNT2 by transcriptional regulation (indirect). PMID 15870273
17. MYOD1/SWI/SNF complex (complex) increases the expression of TNNT3 by transcriptional regulation (indirect). PMID 15870273